Organism: Klebsiella variicola (strain 342) (Klebsiella pneumoniae)

Sub-pathway: sn-glycerol 3-phosphate from glycerol
Step 1 of 1: Glycerol kinase, gene glpK (KPK_0085), UniProt B5XTD4, EC 2.7.1.30
  glycerol + ATP = sn-glycerol 3-phosphate + ADP + H(+) [RHEA:21644]
  Regulation: Activity of this regulatory enzyme is affected by several metabolites. Allosterically and non-competitively inhibited by fructose 1,6-bisphosphate (FBP) and unphosphorylated phosphocarrier protein EIIA-Glc (III-Glc), an integral component of the bacterial phosphotransferase (PTS) system.
  Evidence for the pathway: by sequence model

Sub-pathway: glycerone phosphate from sn-glycerol 3-phosphate (anaerobic route)
Step 1 of 1: Anaerobic glycerol-3-phosphate dehydrogenase subunit B, gene glpB (KPK_1502), UniProt B5XNY5, EC 1.1.5.3
  a quinone + sn-glycerol 3-phosphate = dihydroxyacetone phosphate + a quinol [RHEA:18977]
  Cofactors: FMN
  Function: Conversion of glycerol 3-phosphate to dihydroxyacetone. Uses fumarate or nitrate as electron acceptor.
  Evidence for the pathway: by sequence model

Pathway: glycerol degradation via glycerol kinase pathway (polyol metabolism) in Klebsiella variicola (strain 342) (Klebsiella pneumoniae).
